1 reaction in ModelSEED biochemistry, ordered through shared intermediates.

1. Nitroethane:oxygen oxidoreductase (rxn00573): H2O2 + Acetaldehyde + Nitrite <=> H2O + O2 + Nitroethane. EC 1.7.3.1

Name of this MetaCyc pathway: nitroethane degradation
Classes: Degradation/Utilization/Assimilation-Other; Degradation/Utilization/Assimilation